Tricarboxylic acid cycle in Deinococcus deserti (strain DSM 17065 / CIP 109153 / LMG 22923 / VCD115)

Class: Carbohydrate metabolism

Sub-pathway: succinate from succinyl-CoA (ligase route)
Step 1 of 1: Succinate--CoA ligase [ADP-forming] subunit beta, gene sucC (Deide_11710), UniProt C1CV60, EC 6.2.1.5
  succinyl-CoA + ADP + phosphate => succinate + ATP + CoA [RHEA:17661]
  succinyl-CoA + GDP + phosphate => GTP + succinate + CoA [RHEA:22120]
  Cofactors: Mg(2+)
  Function: Succinyl-CoA synthetase functions in the citric acid cycle (TCA), coupling the hydrolysis of succinyl-CoA to the synthesis of either ATP or GTP and thus represents the only step of substrate-level phosphorylation in the TCA. The beta subunit provides nucleotide specificity of the enzyme and binds the substrate succinate, while the binding sites for coenzyme A and phosphate are found in the alpha subunit.
  Evidence for the pathway: by sequence model
